Organism: Arabidopsis thaliana
Source: AraCyc 15.0

Reaction steps:
1. a (2R,3S,4S)-leucoanthocyanidin + 2-oxoglutarate + oxygen + H+ => an anthocyanidin with a 3-hydroxy group + succinate + CO2 + 2 H2O (EC 1.14.11.19)
   enzyme: AT4G16330.2, encoded by AT4G16330.2
   enzyme: (2R,3S,4S)-leucoanthocyanidin dioxygenase, encoded by AT4G22870.2
   enzyme: AT5G05600.1, encoded by AT5G05600.1
   enzyme: AT3G11180.2, encoded by AT3G11180.2
   enzyme: (2R,3S,4S)-leucoanthocyanidin dioxygenase, encoded by AT4G22880.1; cofactors: Fe2+; evidence: experimental, PMID 11223521
   enzyme: AT2G38240.1, encoded by AT2G38240.1
2. an anthocyanidin with a 3-hydroxy group + 2 NAD(P)H + H+ => a (2R,3R)-flavan-3-ol + 2 NAD(P)+ (EC 1.3.1.77)
   enzyme: anthocyanidin reductase, encoded by AT1G61720.1; evidence: computational
3. a (2R,3R)-flavan-3-ol + UDP-α-D-glucose => a (2R,3R)-flavan-3-ol-3'-O-glucoside + UDP + H+ (EC 2.4.1)
   no enzyme is linked to this step in the database
4. a (2R,3S,4S)-leucoanthocyanidin + NADPH + H+ => a (2R,3S)-flavan-3-ol + NADP+ + H2O (EC 1.17.1.3)
   no enzyme is linked to this step in the database
5. a (2R,3S)-flavan-3-ol + UDP-α-D-glucose => a (2R,3S)-flavan-3-ol-3'-O-glucoside + UDP + H+ (EC 2.4.1)
   no enzyme is linked to this step in the database
6. a (2R,3R)-flavan-3-ol-3'-O-glucoside + a (2R,3S)-flavan-3-ol-3'-O-glucoside + oxygen => a proanthocyanidin + 2 H2O + 2 β-D-glucopyranose
   no enzyme is linked to this step in the database
   follows step 3

Genes (7): AT4G16330, AT4G22870, AT5G05600, AT3G11180, LDOX, AT2G38240, BAN

This is the pathway proanthocyanidins biosynthesis from flavanols

Identifier: PWY-641
Pathway class: Proanthocyanidin Biosynthesis
Linked pathways: an anthocyanidin -> anthocyanin biosynthesis; (2R,3S,4S)-leucocyanidin -> leucopelargonidin and leucocyanidin biosynthesis; (2R,3S,4S)-leucopelargonidin -> leucopelargonidin and leucocyanidin biosynthesis
Evidence: experimental
References: PMID 12376625, 12368498, 11549766, 11283341

Summary:
Proanthocyanin biosynthesis occurs in Arabidopsis mainly in the seed coat. Proanthocyanidin is a condensed tannin, or polymeric flavonol.
